Dhodh (MGI:MGI:1928378)
GO-CAM causal activity model. Organism: Mus musculus.

Other statements:
- Dhodh (located in mitochondrion (part of brain)) [high throughput direct assay: PMID 14651853]
- Dhodh (located in mitochondrion (part of liver)) [high throughput direct assay: PMID 14651853]
- Dhodh (located in mitochondrion (part of metanephros)) [high throughput direct assay: PMID 14651853]
- Dhodh (located in mitochondrion) [high throughput direct assay: PMID 18614015]